Reaction: N-Acylsphingosine + CMP-2-aminoethylphosphonate <-> CMP + Ceramide 2-aminoethylphosphonate (SABIO-RK)